CMP-3-deoxy-D-manno-octulosonate biosynthesis in Rickettsia typhi (strain ATCC VR-144 / Wilmington)

Class: Nucleotide-sugar biosynthesis

Sub-pathway: CMP-3-deoxy-D-manno-octulosonate from 3-deoxy-D-manno-octulosonate and CTP
Step 1 of 1: 3-deoxy-manno-octulosonate cytidylyltransferase, gene kdsB (RT0368), UniProt Q68WZ5, EC 2.7.7.38
  3-deoxy-alpha-D-manno-oct-2-ulosonate + CTP = CMP-3-deoxy-beta-D-manno-octulosonate + diphosphate [RHEA:23448]
  Location: Cytoplasm
  Evidence for the pathway: by sequence model
